Organism: Homo sapiens

Complexes listed under this subunit:
- snRNP-free U1A (SF-A) complex: [this subunit], DDX5, SFPQ, NONO [CORUM, Compleat; PMID 16373496]
- [this subunit] x2 [PDB; PDB:6sqv, PDB:8jy0, PDB:3r1h, PDB:7qr3, PDB:1oia, PDB:6laz, PDB:3g9c, PDB:6sr7]

Subunit: SNRPA